Pathway figure: Transcriptome Analysis Revealed a Positive Role of Ethephon on Chlorophyll Metabolism of Zoysia japonica under Cold Stress
Paper: Transcriptome Analysis Revealed a Positive Role of Ethephon on Chlorophyll Metabolism of Zoysia japonica under Cold Stress. Jiahang Zhang, et al. Plants (Basel). 2022 Feb;11(3):442. PMC8839986, F6

Caption: (a) KEGG metabolic pathway based on the comparison of CS vs. NT that matches the chlorophyll metabolic pathway; (b) KEGG metabolic pathway based on the comparison of CE vs. NT that matches the chlorophyll metabolic pathway. KEGG nodes indicating upregulated genes are marked in red, KEGG nodes indicating downregulated genes are marked in green. Symbols: → synthesis, ⇢ indirect synthesis, ○ synthesized product.
